Fatty Acids
Rattus, Comparative Toxicogenomics Database, MeSH D005227

Interactions in context:
- Fatty Acids binds to and results in increased activity of GSTM1 protein (PMID 2277038)
